EC 2.4.1.52: poly(glycerol-phosphate) alpha-glucosyltransferase (BRENDA)
Reaction: UDP-glucose + poly(glycerol phosphate) = UDP + O-(alpha-D-glucosyl)poly(glycerol phosphate)
Class: Transferases > Glycosyltransferases > Hexosyltransferases
Synonyms: glucosyltransferase, uridine diphosphoglucose-poly(glycerol-phosphate) alpha-, UDP glucose-poly(glycerol-phosphate) alpha-glucosyltransferase, uridine diphosphoglucose-poly(glycerol-phosphate) alpha-glucosyltransferase
MetaCyc pathways: poly(glycerol phosphate) wall teichoic acid biosynthesis

Protein in Bacillus subtilis: NCTC 3610 [Glaser 1964]
Natural substrates and products in Bacillus subtilis: UDPglucose + poly(glycerophosphate) -> UDP + alpha-D-glucosyl-poly(glycerol phosphate) [Glaser 1964]
Substrates and products in Bacillus subtilis: dTDP-glucose + poly(glycerophosphate) -> dTDP + alpha-D-glucosyl-poly(glycerol phosphate) [Glaser 1964]; UDP-glucose + poly(glycerophosphate) -> UDP + alpha-D-glucosyl-poly(glycerol phosphate) [Glaser 1964]
Metals and ions in Bacillus subtilis: Ca2+ (requirement, as active as Mg2+) [Glaser 1964]; Mg2+ (requirement) [Glaser 1964]; Mn2+ (requirement, much less effective than Mg2+ and inhibitory in presence of optimal Mg2+ concentration) [Glaser 1964]
Inhibitors (-) in Bacillus subtilis: Mn2+ (inhibitory in presence of optimal Mg2+-concentration) [Glaser 1964]; vancomycin, novobionin, crystal violet are no inhibitors [Glaser 1964]
KM in Bacillus subtilis: 0.04 mM for UDPglucose [Glaser 1964]; 0.1-2 mM for poly(glycerophosphate) (depending on chain length) [Glaser 1964]
Localisation in Bacillus subtilis: membrane [Glaser 1964]
pH optimum in Bacillus subtilis: 8 [Glaser 1964]
pH range in Bacillus subtilis: 5.5-9.5 (15% of maximal activity at pH 5.5, 60% of maximal activity at pH 9.5) [Glaser 1964]
Temperature optimum in Bacillus subtilis: 37 °C (assay at) [Glaser 1964]
Purification in Bacillus subtilis: partial [Glaser 1964]

References:
[Glaser 1964] Glaser, L.; Burger, M.M. The synthesis of teichoic acids. 3. GLUCOSYLATION OF POLYGLYCEROPHOSPHATE (1964), J. Biol. Chem., 239, 3187-3191.